Ortholog: extracelluar matrix protein FRAS1
KEGG ortholog K23379
Symbol: FRAS1

[Pathways]
ECM-receptor interaction (map04512)
Integrin signaling (map04518)

[Diseases]
Fraser syndrome (H00687)

[Genes in model organisms]
Homo sapiens (human): FRAS1
Mus musculus (house mouse): Fras1
Rattus norvegicus (rat): Fras1
Danio rerio (zebrafish): fras1

[Cross-references]
GO: 0005201

[References]
McGregor L et al. Fraser syndrome and mouse blebbed phenotype caused by mutations in FRAS1/Fras1 encoding a putative extracellular matrix protein. Nat Genet 34:203-8 (2003) doi:10.1038/ng1142
